MNXR199612: reaction in the MetaNetX namespace

Reaction: a diglucosylcaldarchaetidylinositol = a glucosyl-caldito-caldarchaetidylinositol
Mass and charge balanced.
Compounds:
- a diglucosylcaldarchaetidylinositol (MNXM1562854; metacycM:Diglucosyl-Caldarchaetidylinositols), C24H42O24P*2, charge -1, SMILES O=P([O-])(OC[C@@H]1CO[*]O[C@H](CO[C@@H]2O[C@H](CO[C@@H]3O[C@H](CO)[C@@H](O)[C@H](O)[C@H]3O)[C@@H](O)[C@H](O)[C@H]2O)CO[*]O1)O[C@@H]1[C@H](O)[C@H](O)[C@@H](O)[C@H](O)[C@H]1O
- a glucosyl-caldito-caldarchaetidylinositol (MNXM1562894; metacycM:Glucosyl-Calditocaldarchaetidylinositols), C24H42O24P*2, charge -1, SMILES O=P([O-])(OC[C@@H]1CO[*]O[C@H](CO[C@H]2[C@H](O)[C@@H](O)[C@@H](O)[C@@]2(O)CO[C@@H]2O[C@H](CO)[C@@H](O)[C@H](O)[C@H]2O)CO[*]O1)O[C@@H]1[C@H](O)[C@H](O)[C@@H](O)[C@H](O)[C@H]1O
EC numbers: 5.3.1.M5

The same reaction in each source database:
- MetaCyc RXN-22877: a diglucosylcaldarchaetidylinositol => a glucosyl-caldito-caldarchaetidylinositol
